Cycasin (cpd01016) in ModelSEED biochemistry

formula C8H16N2O7, charge 0, mass 252.0; SMILES C/[N+]([O-])=N/CO[C@@H]1O[C@H](CO)[C@@H](O)[C@H](O)[C@H]1O; InChIKey YHLRMABUJXBLCK-LBCXAKKBSA-N

KEGG C01418; MetaCyc CYCASIN

Formed in:
- UDP-glucose + CH3-N(O)=N-CH2OH <=> UDP + H+ + Cycasin (rxn02530, EC 2.4.1.171)
- CH3-N(O)=N-CH2OH + UDP-GLUCOSE <=> UDP + H+ + Cycasin (rxn17539, EC 2.4.1.171)